Organism: Pestalotiopsis fici (strain W106-1 / CGMCC3.15140)

Member: Laccase PFICI_06862, gene PFICI_06862, UniProt W3X732, EC 1.10.3.-
  Location: Cell surface
  Function: Laccase involved the biosynthesis of dihydroxynaphthalene (DHN)-melanin, a bluish-green pigment forming a dark layer in the conidial wall that protects the conidia from UV radiations (By similarity). PFICI_06862 probably catalyzes the last step of the pathway by converting 1,8-DHN to DHN-melanin (By similarity). The first step of the pathway is the production of the pentaketide 1,3,6,8-tetrahydroxynaphthalene (1,3,6,8-THN or T4HN) by the polyketide synthase PfmaE though condensation of acetyl-CoA with malonyl-CoA. T4HN is not stable and easily oxidizes into the stable form flaviolin. T4HN is also substrate of the hydroxynaphthalene reductase PfmaG to yield scytalone. The scytalone dehydratase PfmaJ then reduces scytalone to 1,3,8-THN. 1,3,8-THN is then substrate of the hydroxynaphthalene reductase PfmaI to yield vermelone. Vermelone is further converted by the multicopper oxidase PfmaD to 1,8-DHN. Finally the laccase PFICI_06862 might transform 1,8-DHN to DHN-melanin (Probable).
  Evidence for the pathway: by similarity
Member: Multicopper oxidase PfmaD, gene PfmaD, UniProt W3X7K0, EC 1.-.-.-
  Location: Secreted. Cell surface
  Function: Multicopper oxidase; part of the gene cluster that mediates the biosynthesis of dihydroxynaphthalene (DHN)-melanin, a bluish-green pigment forming a dark layer in the conidial wall that protects the conidia from UV radiations (PubMed:28517364). The first step of the pathway is the production of the pentaketide 1,3,6,8-tetrahydroxynaphthalene (1,3,6,8-THN or T4HN) by the polyketide synthase PfmaE though condensation of acetyl-CoA with malonyl-CoA. T4HN is not stable and easily oxidizes into the stable form flaviolin (PubMed:28517364). T4HN is also substrate of the hydroxynaphthalene reductase PfmaG to yield scytalone (PubMed:28517364). The scytalone dehydratase PfmaJ then reduces scytalone to 1,3,8-THN (PubMed:31116900). 1,3,8-THN is then substrate of the hydroxynaphthalene reductase PfmaI to yield vermelone (Probable). Vermelone is further converted by the multicopper oxidase PfmaD to 1,8-DHN (Probable). Finally the laccase PFICI_06862 transforms 1,8-DHN to DHN-melanin (Probable). The roles of the 5-oxoprolinase PfmaA and the proline iminopeptidase PfmaB within the cluster have not been elucidated yet (Probable).
  Evidence for the pathway: experimental (PMID:28517364)
Member: Conidial pigment polyketide synthase PfmaE, gene PfmaE, UniProt W3X7U2, EC 2.3.1.-
  Function: Non-reducing polyketide synthase; part of the gene cluster that mediates the biosynthesis of dihydroxynaphthalene (DHN)-melanin, a bluish-green pigment forming a dark layer in the conidial wall that protects the conidia from UV radiations (PubMed:28517364). The first step of the pathway is the production of the pentaketide 1,3,6,8-tetrahydroxynaphthalene (1,3,6,8-THN or T4HN) by the polyketide synthase PfmaE though condensation of acetyl-CoA with malonyl-CoA (PubMed:28517364). T4HN is not stable and easily oxidizes into the stable form flaviolin. T4HN is also substrate of the hydroxynaphthalene reductase PfmaG to yield scytalone. The scytalone dehydratase PfmaJ then reduces scytalone to 1,3,8-THN. 1,3,8-THN is then substrate of the hydroxynaphthalene reductase PfmaI to yield vermelone. Vermelone is further converted by the multicopper oxidase PfmaD to 1,8-DHN. Finally the laccase PFICI_06862 might transform 1,8-DHN to DHN-melanin (Probable).
  Evidence for the pathway: experimental (PMID:28517364)
Member: Tetrahydroxynaphthalene reductase PfmaG, gene PfmaG, UniProt W3XAA0, EC 1.1.1.252
  scytalone + NADP(+) = naphthalene-1,3,6,8-tetrol + NADPH + H(+) [RHEA:21908] PMID:31116900
  Evidence for the pathway: experimental (PMID:28517364, PMID:31116900)
Member: Trihydroxynaphthalene reductase PfmaI, gene Pfmaj, UniProt W3XC32, EC 1.1.1.-
  Function: Trihydroxynaphthalene reductase involved the biosynthesis of dihydroxynaphthalene (DHN)-melanin, a bluish-green pigment forming a dark layer in the conidial wall that protects the conidia from UV radiations (PubMed:31116900). Within the pathway, PfmaI catalyzes the conversion of 1,3,8-tetrahydroxynaphthalene (1,3,8-THN) to yield vermelone (PubMed:31116900). The first step of the pathway is the production of the pentaketide 1,3,6,8-tetrahydroxynaphthalene (1,3,6,8-THN or T4HN) by the polyketide synthase PfmaE though condensation of acetyl-CoA with malonyl-CoA. T4HN is not stable and easily oxidizes into the stable form flaviolin. T4HN is also substrate of the hydroxynaphthalene reductase PfmaG to yield scytalone. The scytalone dehydratase PfmaJ then reduces scytalone to 1,3,8-THN. 1,3,8-THN is then substrate of the hydroxynaphthalene reductase PfmaI to yield vermelone. Vermelone is further converted by the multicopper oxidase PfmaD to 1,8-DHN. Finally the laccase PFICI_06862 might transform 1,8-DHN to DHN-melanin (Probable).
  Evidence for the pathway: experimental (PMID:31116900)
Member: Scytalone dehydratase PfmaJ, gene Pfmaj, UniProt W3XEE6, EC 4.2.1.94
  scytalone = 1,3,8-trihydroxynaphthalene + H2O [RHEA:24396] PMID:31116900
  Location: Endosome
  Evidence for the pathway: experimental (PMID:31116900)

Pathway: melanin biosynthesis (pigment biosynthesis) in Pestalotiopsis fici (strain W106-1 / CGMCC3.15140).
